# FOXO1 (forkhead box O1) (part 1 of 2)

Organism: Homo sapiens
Source: CollecTRI2
Regulator class: DNA-binding transcription factor
Content: signed links from curated resources and from text mining of abstracts (ExTRI2); counts in brackets are statements of an increase or a decrease

Activated targets (432):
- ABCA1: ExTRI2 (6 up, 3 down); PMID 26743528, 35057469, 30130150, 36251137, 34288211
- ABCB1: ExTRI2, TFactS, GEREDB, NTNU Curated, Pavlidis2021, DoRothEA_A (11 up, 1 down); PMID 18301748, 18390843, 20713551, 23763570
- ABCC2: ExTRI2, NTNU Curated (6 up, 0 down); PMID 23763570
- ABCC9 (ATP binding cassette subfamily C member 9): GEREDB; PMID 20212266
- ABHD5: ExTRI2; PMID 33449950
- ABTB1: ExTRI2; PMID 35111848
- ACACA: ExTRI2, GEREDB (4 up, 0 down); PMID 16997836, 27546313, 23480676, 24331693
- ACADSB: TFactS; PMID 12351634
- ACAN: ExTRI2 (2 up, 0 down); PMID 31601652
- ACSL4: ExTRI2; PMID 36581217
- ADH1B: ExTRI2; PMID 28182209
- ADIPOQ: ExTRI2, TFactS, GOA, NTNU Curated, Pavlidis2021 (27 up, 2 down); PMID 17090532, 28122026, 24595303, 20980258, 22996660, 33381152, 25010393, 35525196 and 6 more
- ADIPOR1: ExTRI2, TRRUST, GEREDB, NTNU Curated, Pavlidis2021 (12 up, 6 down); PMID 20125105, 22012952, 18789331, 33432609, 24413998, 35351872
- ADIPOR2: ExTRI2, NTNU Curated (4 up, 0 down); PMID 20125105, 21194380, 35351872
- AGRP: ExTRI2, TFactS, SIGNOR, GEREDB, NTNU Curated, DoRothEA_A (16 up, 2 down); PMID 16783365, 28270795, 16604086, 23462798, 21048357, 20615072, 30179604, 19332486 and 5 more
- AGT: ExTRI2 (2 up, 0 down); PMID 25069665
- AKT1 (AKT serine/threonine kinase 1): ExTRI2 (13 up, 5 down); PMID 21693693, 24874427, 26302720, 30186875, 26526775, 10428416, 37932766, 18249169 and 11 more
- ALAS1: ExTRI2 (2 up, 1 down); PMID 34249128, 22070747
- ALDH1A1: ExTRI2; PMID 35637961
- ALK: ExTRI2; PMID 24149177
- ALPL: ExTRI2 (4 up, 0 down); PMID 32375544
- ALPP: ExTRI2, TFactS (5 up, 0 down); PMID 11786925, 31401188, 29512721
- ANG: NTNU Curated; PMID 16100571
- ANGPT2: ExTRI2, TRRUST, TFactS, GEREDB, NTNU Curated, DoRothEA_A (9 up, 2 down); PMID 20213583, 16100571, 17960565, 15132996, 18006475, 17030814, 17258205, 25855898 and 5 more
- ANGPTL4: ExTRI2 (5 up, 3 down); PMID 16870142, 28215713, 24565756, 29928895
- APEX1: ExTRI2; PMID 26526775
- APOC3: ExTRI2, NTNU Curated, Pavlidis2021 (8 up, 2 down); PMID 15546000, 21443465, 20655898, 16985262, 28739253
- AQP2: ExTRI2 (2 up, 0 down); PMID 34650636
- AQP5: ExTRI2 (2 up, 0 down); PMID 33840298
- ARG1 (arginase 1): ExTRI2; PMID 33414508
- ARHGAP15 (Rho GTPase activating protein 15): ExTRI2; PMID 29867200
- ASMTL-AS1: ExTRI2; PMID 31953163
- ATG4B: ExTRI2; PMID 35014689
- ATG5: ExTRI2 (2 up, 0 down); PMID 35014689, 33146789, 30840871
- ATG7: ExTRI2 (2 up, 0 down); PMID 30840871, 37714463
- ATP8A1: TFactS; PMID 12351634
- BACH1: ExTRI2; PMID 32967970
- BACH2 (BACH transcriptional regulator 2): ExTRI2 (2 up, 0 down); PMID 28993481, 31557894, 28213137
- BATF: ExTRI2 (2 up, 0 down); PMID 28351982
- BAX: ExTRI2, TFactS, GEREDB, NTNU Curated (4 up, 6 down); PMID 15632117, 15817464, 37327122, 25231457, 31217928, 32198125, 32808351, 24415347 and 2 more
- BBC3 (BCL2 binding component 3): ExTRI2; PMID 25425107, 25952685, 27042963, 28890329, 21196578
- BCL2: ExTRI2, TFactS, GEREDB (8 up, 3 down); PMID 15632117, 15059979, 35910796, 28876084, 31217928, 31933970, 32198125, 32808351 and 4 more
- BCL2A1: TFactS; PMID 15632117
- BCL2L11 (BCL2 like 11): ExTRI2, TFactS, SIGNOR, GEREDB, NTNU Curated, DoRothEA_A (49 up, 2 down); PMID 16006742, 17702754, 12913110, 19757185, 19690465, 16123151, 24452601, 30071508 and 53 more
- BCL2L13: TFactS; PMID 15632117
- BECN1 (beclin 1): ExTRI2 (3 up, 0 down); PMID 35014689, 33146789, 30654935, 25186470, 30840871
- BGLAP: ExTRI2, NTNU Curated (6 up, 7 down); PMID 21471200, 34865256, 20038793, 29249185, 20650891, 22298775, 34674104, 29042442 and 1 more
- BID: TFactS; PMID 15632117
- BIN1: ExTRI2; PMID 34865256
- BLNK: ExTRI2 (2 up, 0 down); PMID 24552152, 22267219
- BMP2: ExTRI2; PMID 18787186
- BNIP3 (BCL2 interacting protein 3): ExTRI2 (3 up, 0 down); PMID 27564107, 19553561, 24947024
- CASP14: TFactS; PMID 15632117
- CASP2: TFactS; PMID 15632117
- CASP3: ExTRI2, TFactS, GEREDB (10 up, 3 down); PMID 15565601, 19050291, 28285015, 31886284, 16157701, 37576976, 32198125, 33173979 and 7 more
- CASP6: TFactS; PMID 15632117
- CASP8: ExTRI2, TFactS, GEREDB (3 up, 0 down); PMID 15632117, 15565601, 20200974, 19050291
- CASP9: ExTRI2, GEREDB (2 up, 1 down); PMID 20200974, 19050291, 32198125
- CAT: ExTRI2, GEREDB, NTNU Curated (30 up, 10 down); PMID 17186497, 18420577, 21185807, 19940161, 24167160, 36869180, 27960536, 23494737 and 31 more
- CAV1: ExTRI2, NTNU Curated, DoRothEA_A (5 up, 1 down); PMID 18444242, 20082134, 27653874
- CCL2 (C-C motif chemokine ligand 2): ExTRI2, CytReg, GEREDB, NTNU Curated (6 up, 1 down); PMID 19026986, 31063815, 32213564
- CCL20: ExTRI2, CytReg, NTNU Curated, Pavlidis2021 (23 up, 0 down); PMID 25918228, 22240809, 33052231, 25187373, 31395078, 36012347, 35739477
- CCL4: ExTRI2; PMID 23262028
- CCN2: ExTRI2, TFactS (6 up, 1 down); PMID 17254969, 20018872, 33722671, 28135285, 27561725, 30217602, 31849924
- CCN3: ExTRI2, NTNU Curated (4 up, 0 down); PMID 21423212, 23705021
- CCND3: ExTRI2 (2 up, 0 down); PMID 31557894, 29622548, 35013097
- CCNE1: ExTRI2 (2 up, 0 down); PMID 36117550, 7209326
- CCNF: ExTRI2; PMID 30254149
- CCNG2: ExTRI2, TFactS, DoRothEA_A (4 up, 0 down); PMID 14966295, 16493026, 12351634, 17202334, 27035875, 31139183
- CCR2: ExTRI2 (2 up, 0 down); PMID 22586579
- CCR7: ExTRI2; PMID 27820700, 19136962, 29431075, 25786691, 23932570, 31849924
- CD276: ExTRI2 (2 up, 0 down); PMID 34552155
- CD320: ExTRI2 (2 up, 0 down); PMID 18497885
- CD36: ExTRI2; PMID 15691844
- CD40: TFactS; PMID 15632117, 20338229
- CD55: ExTRI2 (2 up, 0 down); PMID 16980307
- CD70: TFactS; PMID 15632117
- CDH1: ExTRI2 (3 up, 0 down); PMID 30001537, 25017439
- CDKN1A: ExTRI2, TFactS, NTNU Curated, Pavlidis2021, DoRothEA_A (40 up, 5 down); PMID 17609436, 24769335, 23574718, 23918930, 28285015, 28161489, 27224923, 23618529 and 35 more
- CDKN1B: ExTRI2, TRRUST, TFactS, SIGNOR, NTNU Curated, DoRothEA_A (37 up, 8 down); PMID 21418583, 12391153, 12359217, 17015685, 11094066, 30519351, 23160481, 19281796 and 25 more
- CDKN1C: ExTRI2, TFactS, NTNU Curated, DoRothEA_A (3 up, 0 down); PMID 17609436, 17986608
- CDKN2A: ExTRI2, NTNU Curated (3 up, 1 down); PMID 23574718, 35358479, 19047133
- CDKN2B: ExTRI2, TFactS, SIGNOR, DoRothEA_A (8 up, 0 down); PMID 17873901, 23574718, 16908841, 26577046, 31197106
- CDKN2D: TFactS, SIGNOR, DoRothEA_A (4 up, 0 down); PMID 17873901
- CEBPA: ExTRI2; PMID 19585174, 17627282
- CEBPB: ExTRI2, NTNU Curated, Pavlidis2021 (6 up, 0 down); PMID 19026986, 25539728, 19585174
- CHMP4B: ExTRI2 (2 up, 0 down); PMID 32585748
- CHRNA7: ExTRI2; PMID 33414508
- CIDEC: ExTRI2; PMID 27260854
- CIITA: ExTRI2; PMID 29238041
- CITED2: ExTRI2, TFactS (2 up, 1 down); PMID 17254969, 12351634, 27561725, 21159781
- CNOT8: TFactS, DoRothEA_A (2 up, 0 down); PMID 12351634
- COL1A1: ExTRI2; PMID 34865256
- COL2A1 (collagen type II alpha 1 chain): ExTRI2 (2 up, 0 down); PMID 31601652
- COMTD1: ExTRI2; PMID 32640834
- CORO1A: ExTRI2 (2 up, 0 down); PMID 27010781
- CP: ExTRI2, NTNU Curated (11 up, 0 down); PMID 21185807, 21332026, 27565173
- CPT1A: ExTRI2, NTNU Curated (7 up, 0 down); PMID 22533991, 23480676, 24331693
- CREB1: ExTRI2 (2 up, 1 down); PMID 35562411, 36775421, 28733598
- CREBBP: ExTRI2; PMID 16980307
- CREBL2: ExTRI2; PMID 8090676
- CREBZF: ExTRI2 (2 up, 0 down); PMID 32545266
- CSF1: ExTRI2 (2 up, 0 down); PMID 33052231, 36410171
- CTSE (cathepsin E): TFactS; PMID 16492665
- CTSK: ExTRI2; PMID 25694609
- CTSL: ExTRI2, NTNU Curated, Pavlidis2021 (7 up, 1 down); PMID 20088826, 15272020, 29962435
- CTSV (cathepsin V): Pavlidis2021 (2 up, 0 down); PMID 20088826
- CXCL10: ExTRI2; PMID 25759027
- CXCL3: ExTRI2; PMID 25759027
- CXCL8: ExTRI2, TFactS (2 up, 1 down); PMID 16100571, 23778262, 22515357
- CXCR2: ExTRI2; PMID 28928749, 31849924
- CXCR4: ExTRI2, TRRUST, TFactS, NTNU Curated (18 up, 0 down); PMID 20068066, 16100571, 15184910, 31471373, 31852686, 35652755, 12239174, 29934471 and 4 more
- CYB5R3: ExTRI2; PMID 32180563
- DAAM1: TFactS, DoRothEA_A (2 up, 0 down); PMID 12351634
- DAPK1: ExTRI2, TFactS, DoRothEA_A (3 up, 0 down); PMID 12351634, 23645752
- DCN: ExTRI2, TFactS, NTNU Curated (3 up, 0 down); PMID 16690806, 28135285
- DCTN6: ExTRI2 (12 up, 6 down); PMID 24452601, 23574718, 19281796, 18593906, 31933751, 11073996, 29409027, 28624205 and 13 more
- DDIT4: ExTRI2 (2 up, 0 down); PMID 38126583, 21094144, 35061305
- DDX5: Pavlidis2021 (0 up, 2 down); PMID 22810813
- DKK1: ExTRI2, TFactS (2 up, 0 down); PMID 16100571, 33609082
- DNM1L: ExTRI2; PMID 29654945
- DNM3OS: ExTRI2 (2 up, 0 down); PMID 30463848
- DNMT3A: ExTRI2; PMID 35432202
- DUSP6: ExTRI2 (4 up, 0 down); PMID 24946098, 22848439
- EBF1: ExTRI2 (4 up, 0 down); PMID 24552152, 25123279, 28213137, 23213261
- EDA: ExTRI2 (2 up, 0 down); PMID 38212454
- EDA2R: ExTRI2 (2 up, 0 down); PMID 38212454
- EDN1 (endothelin 1): ExTRI2, TRRUST, GEREDB, NTNU Curated, Pavlidis2021 (14 up, 4 down); PMID 19887561, 18718910, 36475746, 34912580, 24628039
- EGF: ExTRI2 (2 up, 0 down); PMID 38141547
- EIF4EBP1 (eukaryotic translation initiation factor 4E binding protein 1): ExTRI2, DoRothEA_A (2 up, 0 down); PMID 19676152, 17510058, 21094144
- EIF4G1: TFactS; PMID 18301748
- ERBB3: ExTRI2 (2 up, 1 down); PMID 34010730, 21368164, 29367756
- EREG: ExTRI2; PMID 15613482
- ESM1: ExTRI2 (5 up, 0 down); PMID 29185141, 36077661, 37165911
- ETS1: ExTRI2; PMID 35757763
- FABP2: TFactS; PMID 16492665
- FADD: ExTRI2; PMID 19050291
- FAF1: ExTRI2; PMID 34464509
- FAM3B: ExTRI2; PMID 21412813
- FAS: ExTRI2 (3 up, 1 down); PMID 27546313, 36602390, 23480676, 24331693
- FASLG: ExTRI2, TFactS, GEREDB, NTNU Curated (13 up, 1 down); PMID 15632117, 16006742, 19690465, 12172378, 12482965, 14576824, 23618529, 18324647 and 10 more
- FASN: ExTRI2, GEREDB, NTNU Curated (4 up, 0 down); PMID 16997836, 24478438, 28708429
- FBXO32: ExTRI2, SIGNOR, GEREDB (25 up, 4 down); PMID 15109499, 21798082, 15125842, 20079455, 17540700, 20228261, 21094144, 23555761 and 19 more
- FCGBP: ExTRI2 (3 up, 0 down); PMID 35690338
- FETUB: ExTRI2; PMID 32147518
- FGF8: ExTRI2; PMID 33589519, 35813575
- FGFR2: ExTRI2; PMID 21368164
- FGFR4: ExTRI2; PMID 20663909, 21882254, 22648271, 37774704
- FLT1: ExTRI2; PMID 11863357, 16116481
- FOS: ExTRI2; PMID 25539728
- FOXA2: ExTRI2, NTNU Curated; PMID 16644672, 33239104
- FOXF1: ExTRI2; PMID 33627785
- FOXO1: TFactS, IntAct, NTNU Curated (2 up, 0 down); PMID 19244250, 23467085, 19690465
- FOXO3: ExTRI2, Pavlidis2021 (2 up, 0 down); PMID 20088826, 32169420, 29131261
- FOXP3: ExTRI2, IntAct (10 up, 6 down); PMID 20467422, 23359506, 34403862, 20603315, 20439537, 30413788, 35966593, 24048895 and 11 more
- FSTL1 (follistatin like 1): ExTRI2; PMID 32640834
- FTH1: ExTRI2; PMID 37370086
- FUT4: ExTRI2; PMID 24730386
- FZD4: ExTRI2; PMID 38060684
- G6PC1: ExTRI2, TFactS, SIGNOR, NTNU Curated, Pavlidis2021, DoRothEA_A (82 up, 24 down); PMID 15047713, 12507516, 10960473, 11467835, 1169658, 16492665, 16804074, 20577053 and 86 more
- GAB1: ExTRI2; PMID 33786575
- GADD45A: ExTRI2, TFactS, GEREDB, Pavlidis2021 (10 up, 0 down); PMID 15632117, 17599040, 20088826, 24452601, 21196578, 31849924, 27010781, 19426753 and 3 more
- GALNT14: Pavlidis2021 (0 up, 2 down); PMID 22810813
- GAPDH: ExTRI2; PMID 35679032, 22940604
- GAS5: ExTRI2 (2 up, 0 down); PMID 31583913, 28666797
- GATA6: ExTRI2; PMID 28877476
- GCDH: Pavlidis2021 (0 up, 2 down); PMID 22810813
- GCH1: ExTRI2; PMID 27777063
- GCLC: ExTRI2; PMID 38014170
- GDF15: ExTRI2; PMID 38215994
- GH1: ExTRI2 (7 up, 0 down); PMID 6551107, 9625743, 10554324, 27631552, 8090676
- GHRHR: ExTRI2 (2 up, 0 down); PMID 9625743, 8090676
- GIP: ExTRI2 (2 up, 0 down); PMID 25091498
- GPR17: ExTRI2 (3 up, 1 down); PMID 35163437, 22682251, 25624481, 26180086, 9625370
- GPR34: ExTRI2; PMID 22682251, 26180086
- GPX1: ExTRI2 (2 up, 0 down); PMID 36869180, 36320149, 25186470
- GREM1: ExTRI2; PMID 23645752
- GRHL3: ExTRI2; PMID 27980063
- GRK2: ExTRI2 (2 up, 0 down); PMID 30952428
- GSK3B: ExTRI2; PMID 32860886
- GZMA: ExTRI2; PMID 26577046
- HAL: TFactS; PMID 16492665
- HBP1: ExTRI2; PMID 28099936
- HDAC8: ExTRI2; PMID 32315388
- HES6: ExTRI2; PMID 22982728
- HMGA1: ExTRI2 (2 up, 0 down); PMID 23480676, 24331693
- HMGCR: TFactS; PMID 16100571
- HMGCS2: ExTRI2; PMID 28888048, 25639214
- HMOX1: ExTRI2, NTNU Curated (18 up, 0 down); PMID 24255720, 31196960, 34194603, 27488535, 19838201, 23707761, 26385185, 24269680 and 3 more
- HOXA5: TFactS; PMID 16100571
- HPD: TFactS; PMID 16492665
- HRK: ExTRI2; PMID 26585955
- HSP90B1: ExTRI2; PMID 10554324
- HSPA5: ExTRI2, GEREDB, NTNU Curated (4 up, 0 down); PMID 20501674, 22422508
- HUS1: TFactS; PMID 15632117
- HYOU1 (hypoxia up-regulated 1): ExTRI2, TRRUST, NTNU Curated (7 up, 1 down); PMID 21296878, 22564731, 29448096, 36348197
- IBSP: ExTRI2; PMID 29249185
- ICAM1: ExTRI2 (2 up, 1 down); PMID 25786691, 29431075, 22389493, 32802173, 31849924
- ID2: TFactS; PMID 16100571
- IDH1 (isocitrate dehydrogenase (NADP(+)) 1): SIGNOR (4 up, 0 down); PMID 25648147
- IDH2: ExTRI2; PMID 32853879
- IDO1: ExTRI2; PMID 28118532
- IFI27: ExTRI2; PMID 24812285, 26261511, 26064239
- IGF1R: ExTRI2, NTNU Curated (4 up, 0 down); PMID 11735247, 20663909, 21368164, 26302720, 17210752, 31426421
- IGFBP1: ExTRI2, HTRI, TRRUST, TFactS, SIGNOR, NTNU Curated, DoRothEA_A (59 up, 15 down); PMID 10385407, 15200677, 15987820, 21401636, 23603247, 17609436, 10358076, 17923482 and 43 more
- IKZF1: ExTRI2 (3 up, 0 down); PMID 22291095
- IL10 (interleukin 10): ExTRI2 (5 up, 0 down); PMID 37672892, 25420919
- IL18: ExTRI2, TFactS (3 up, 0 down); PMID 15632117, 27288017
- IL1A: ExTRI2; PMID 19745063
- IL1B: ExTRI2, CytReg, NTNU Curated, DoRothEA_A (14 up, 0 down); PMID 22240809, 19651810, 27288017, 25431838, 24839223, 31849924, 25759027, 28283331
- IL2: ExTRI2; PMID 21730069
- IL27: ExTRI2; PMID 35091454
- IL36G: ExTRI2 (2 up, 0 down); PMID 25187373
- IL6: ExTRI2, TRRUST, CytReg, GEREDB, NTNU Curated (12 up, 6 down); PMID 21185807, 19026986, 12456685, 34259031, 19745063, 23778262, 30229288, 32416727 and 4 more
- IL7R: ExTRI2, IntAct, GEREDB, NTNU Curated (10 up, 3 down); PMID 19285438, 19136962, 18978794, 21532575, 34772808, 35279828, 33229443, 30488559 and 8 more
- IL9: ExTRI2, Pavlidis2021 (13 up, 0 down); PMID 29339772, 28993609, 29867972, 29018172
- INSR (insulin receptor): ExTRI2, GEREDB (8 up, 0 down); PMID 20501674, 21693693, 17609436, 21368164, 29724916, 28135285, 17210752, 19887648
- IRF3: ExTRI2; PMID 25759027
- IRF4: ExTRI2, Pavlidis2021 (6 up, 0 down); PMID 29339772, 28993609, 25584414, 21356515, 36670235, 30288751
- IRS1: ExTRI2 (2 up, 1 down); PMID 22326951, 19887648, 17077083
- IRS2: ExTRI2, TRRUST, TFactS, GEREDB, NTNU Curated (6 up, 0 down); PMID 20685959, 16906224, 20501674, 21933986, 17279346, 23147115, 32045698
- ITCH: ExTRI2; PMID 30674954
- ITGAM: ExTRI2; PMID 28928749, 31849924
- ITGAV: ExTRI2; PMID 29431075, 25694609
- ITGAX: ExTRI2; PMID 37520709
- ITGB3: ExTRI2 (4 up, 0 down); PMID 29885786
- IVL: ExTRI2; PMID 30144329
- JAG1: ExTRI2; PMID 26108693
- JUN: ExTRI2, TFactS (2 up, 0 down); PMID 15632117, 31695788
- KCNJ8: ExTRI2, GEREDB (3 up, 2 down); PMID 18202312, 20212266, 33547878, 25412775
- KDR: ExTRI2, TFactS (2 up, 0 down); PMID 16100571, 35297995
- KLF2: ExTRI2, TRRUST, TFactS, IntAct, GEREDB, NTNU Curated, Pavlidis2021, DoRothEA_A (4 up, 4 down); PMID 23002242, 18713968, 19136962, 34623920, 25646266
- KLF4: TFactS; PMID 18375530
- KLF5 (KLF transcription factor 5): ExTRI2 (5 up, 0 down); PMID 33539225
- KLF6: ExTRI2; PMID 27966721
- KLK4: ExTRI2 (7 up, 0 down); PMID 29633120, 34781073
- LDHA (lactate dehydrogenase A): ExTRI2; PMID 34831287
- LEF1: ExTRI2 (4 up, 0 down); PMID 37584250
- LEFTY2: ExTRI2, TFactS (3 up, 0 down); PMID 17609436, 28135285, 16614392
- LGALS4: ExTRI2 (2 up, 0 down); PMID 10702299
- LGR5: ExTRI2 (2 up, 0 down); PMID 7209326
- LIPA: ExTRI2 (3 up, 0 down); PMID 25135341, 24136225
- LOXL2 (lysyl oxidase like 2): ExTRI2; PMID 28468951
- LPIN2: TFactS; PMID 16492665
- LPL: ExTRI2, TFactS, GEREDB, NTNU Curated (5 up, 1 down); PMID 12586369, 16492665, 33249043, 28215713
- LTBR: TFactS; PMID 15632117
- MAFA: ExTRI2, NTNU Curated (7 up, 0 down); PMID 17510498, 35802167, 31001561, 16154098, 17919188, 22215655
- MAFF: ExTRI2; PMID 32967970
- MAOA: ExTRI2, NTNU Curated (4 up, 3 down); PMID 21775495, 33155799
- MAP1LC3A: ExTRI2 (5 up, 0 down); PMID 25375380, 28667325, 33146789, 34419603, 21597002, 30840871, 25186470
- MAP2K7 (mitogen-activated protein kinase kinase 7): ExTRI2 (2 up, 0 down); PMID 17210752
- MAPK1: ExTRI2 (2 up, 1 down); PMID 33205668, 28279977, 25953896
- MAPK14: ExTRI2; PMID 23500899
- MAPK8: ExTRI2 (2 up, 0 down); PMID 28429284
- MCM3AP: Pavlidis2021 (2 up, 0 down); PMID 22810813
- MEN1: ExTRI2, NTNU Curated (4 up, 2 down); PMID 22166975, 30629029, 29716892, 21693693
- MET: ExTRI2; PMID 15520281
- METTL3: ExTRI2; PMID 37644500
- MIIP: ExTRI2; PMID 28666797
- MIR135B: ExTRI2; PMID 31036506, 34996049
- MIR200B: ExTRI2; PMID 31754475
- MIR486-1: ExTRI2; PMID 32710883
- MIR502: ExTRI2; PMID 36755807
- MIR506: ExTRI2; PMID 37551556
- MMP10 (matrix metallopeptidase 10): ExTRI2, TFactS (3 up, 0 down); PMID 16100571, 16980307, 18787186
- MMP2: ExTRI2, GEREDB (4 up, 2 down); PMID 19675556, 25794707, 27080594, 30217602, 16077930, 27206970, 37391062
- MMP9: ExTRI2 (8 up, 4 down); PMID 28874756, 33244253, 24705809, 24771221, 23778262, 37874683, 23250987, 30562971
- MPO: ExTRI2 (2 up, 0 down); PMID 27288017, 25759027
- MRC1 (mannose receptor C-type 1): TFactS; PMID 17254969
- MSRA (methionine sulfoxide reductase A): ExTRI2 (3 up, 0 down); PMID 36233020
- MTTP: ExTRI2 (7 up, 0 down); PMID 19883627, 21443465, 23729668, 18497885, 21037971, 18497882
- MUC4: ExTRI2 (2 up, 0 down); PMID 33368602
- MYB: ExTRI2 (2 up, 0 down); PMID 31557894
- MYCN: ExTRI2 (3 up, 1 down); PMID 28007786, 18335505, 31888889, 22065083, 29277758
- MYH7: ExTRI2 (2 up, 0 down); PMID 25477432
- MYL2: ExTRI2; PMID 37488325
- NDN: ExTRI2, NTNU Curated; PMID 21862615
- NDNF (neuron derived neurotrophic factor): Pavlidis2021 (2 up, 0 down); PMID 22810813
- NDRG1: ExTRI2; PMID 29569762
- NECTIN3: TFactS; PMID 12351634
- NEUROD1: ExTRI2, NTNU Curated (5 up, 3 down); PMID 17510498, 16154098, 17919188, 22215655, 7209183, 32286278, 24415347
- NEUROD4: ExTRI2 (2 up, 0 down); PMID 6551107, 8090676
- NOCT: TFactS; PMID 17254969
- NOD1 (nucleotide binding oligomerization domain containing 1): ExTRI2; PMID 37841640
- NOLC1: ExTRI2; PMID 31139183
- NOS2: ExTRI2; PMID 28223216
- NOS3: ExTRI2, TFactS, NTNU Curated, Pavlidis2021, DoRothEA_A (5 up, 6 down); PMID 16100571, 23002242, 23583951, 28223216, 26526775, 27777063, 35762472, 35694806 and 2 more
- NPC1: TFactS; PMID 16492665
- NPY: ExTRI2, TFactS, SIGNOR (7 up, 4 down); PMID 16783365, 28270795, 34767244, 30179604, 20615072, 19332486, 28866049, 31935731 and 2 more
- NR0B2: ExTRI2, NTNU Curated, Pavlidis2021 (2 up, 0 down); PMID 21081708
- NR1I2: ExTRI2; PMID 15340055
- P2RY1: ExTRI2; PMID 28559138
- PAX3: ExTRI2 (5 up, 2 down); PMID 15184910, 14665670, 10393185, 12242297, 25030697, 32416589, 15520281, 28615069
- PCK1 (phosphoenolpyruvate carboxykinase 1): ExTRI2, TFactS, SIGNOR, NTNU Curated, DoRothEA_A (36 up, 13 down); PMID 16804074, 16492665, 22521266, 22296760, 23995837, 11467835, 16375695, 20655898 and 41 more
- PCK2: ExTRI2, HTRI, DoRothEA_A (12 up, 9 down); PMID 10385407, 11445561, 22291689, 21697492, 17627282, 35124182, 25261554, 22011624 and 21 more
- PDCD1: ExTRI2 (2 up, 0 down); PMID 25464856, 29396710
- PDCD2L: ExTRI2; PMID 27861641
- PDGFB: ExTRI2, TFactS (3 up, 0 down); PMID 16100571, 16142327
- PDGFRA: NTNU Curated; PMID 9632796
- PDK4: ExTRI2, TFactS, NTNU Curated, Pavlidis2021, DoRothEA_A (37 up, 2 down); PMID 15047604, 17079227, 12820900, 19703515, 21081708, 29319170, 28687587, 19264873 and 13 more
- PECAM1 (platelet and endothelial cell adhesion molecule 1): ExTRI2; PMID 25387407
- PGF: ExTRI2 (2 up, 0 down); PMID 34381074
- PGR: ExTRI2 (2 up, 1 down); PMID 30452456, 25584414, 26577046, 11353774, 30597041
- PID1: ExTRI2 (3 up, 1 down); PMID 28666797, 35141227
- PIK3CA: ExTRI2; PMID 24202965
- PINK1: ExTRI2 (5 up, 1 down); PMID 25375380, 35028008, 28505239, 27475499, 21159781
- PLIN3: ExTRI2; PMID 27656402
- PLK1: ExTRI2, GEREDB; PMID 18356527
- PLSCR1: TFactS; PMID 16492665
- PLTP: Pavlidis2021 (2 up, 0 down); PMID 22810813
- PMAIP1: ExTRI2, NTNU Curated (13 up, 0 down); PMID 21245099, 30071508, 23814486, 32943877, 30841958
- PNPLA2: ExTRI2, GEREDB, NTNU Curated (21 up, 1 down); PMID 19297333, 21743036, 33449950, 37638641, 33345777, 25135341, 22721980, 22819708 and 7 more
- POU1F1: ExTRI2; PMID 6551107
- POU5F1: ExTRI2, NTNU Curated (3 up, 1 down); PMID 21804543, 32030510, 24730386, 33245852
- PPA1: Pavlidis2021 (2 up, 0 down); PMID 22810813
- PPARA: ExTRI2 (3 up, 0 down); PMID 29373533, 23480676, 24331693
- PPARGC1A: ExTRI2, TFactS, GEREDB, NTNU Curated (21 up, 10 down); PMID 17390079, 18802029, 12606503, 17451429, 21156859, 18162510, 38013448, 21693693 and 19 more
- PPP1R14C: ExTRI2; PMID 37488325
- PPP1R1B: ExTRI2; PMID 28213137
- PRG4 (proteoglycan 4): ExTRI2, TFactS (2 up, 1 down); PMID 18301748, 36109140, 29444976
- PRKG1: ExTRI2, NTNU Curated (2 up, 0 down); PMID 16107711
- PRL: ExTRI2, HTRI, TRRUST, TFactS, GEREDB, NTNU Curated, DoRothEA_A (15 up, 5 down); PMID 19727442, 21401636, 17609436, 16690806, 11893744, 27515096, 35839571, 30817321 and 7 more
- PSMB6: TFactS; PMID 16492665
- PSMB8: TFactS; PMID 16492665
- PTBP1: ExTRI2; PMID 28981396
- PTEN: ExTRI2; PMID 33028948, 25855357, 23060044, 24376685
- PTGS2: ExTRI2 (16 up, 1 down); PMID 30229288, 29332916, 37973216, 31363041, 37893002, 34234507, 23778262, 26359950
- PTK2B: ExTRI2; PMID 17303659, 10358075
- PTPMT1: ExTRI2; PMID 30974111
- PXDN: ExTRI2 (2 up, 0 down); PMID 33903591
- RAB27B: ExTRI2 (2 up, 2 down); PMID 33597203, 37641372
- RAB7A: ExTRI2 (4 up, 0 down); PMID 24889822, 20947830, 26741505, 27564107, 31949885
- RAB7B: ExTRI2 (3 up, 0 down); PMID 31450612, 22622204, 27244896
- RACK1: TFactS; PMID 20338229
- RAG1: ExTRI2, TRRUST, GEREDB, Pavlidis2021, DoRothEA_A (7 up, 0 down); PMID 21655267, 18469817, 24614102, 18978794, 22267219
- RAG2: ExTRI2, GEREDB, Pavlidis2021 (8 up, 0 down); PMID 18469817, 21655267, 24614102, 31557894, 18978794, 22267219
- RAP1A: ExTRI2 (2 up, 0 down); PMID 36791985
- RARS1: TFactS; PMID 18301748
- RASSF4: ExTRI2 (2 up, 0 down); PMID 24334454
- RBL2: ExTRI2, TFactS (2 up, 0 down); PMID 16493026, 37397090
- RELA: TFactS; PMID 15632117
- RGN: ExTRI2 (3 up, 0 down); PMID 37940580
- RICTOR: ExTRI2 (2 up, 0 down); PMID 20412774, 27979659
- RING1: ExTRI2; PMID 16980307
- RNF123: ExTRI2; PMID 29962435
- RORA (RAR related orphan receptor A): ExTRI2; PMID 29423132
- RPS6: ExTRI2; PMID 29724916
- RPS6KA3: TFactS, DoRothEA_A (2 up, 0 down); PMID 12351634
- RPS6KB1: ExTRI2 (2 up, 0 down); PMID 17077083
- RUNX2: ExTRI2, TFactS, NTNU Curated (17 up, 8 down); PMID 20650891, 21281751, 21471200, 34865256, 34779485, 21505104, 34781073, 36756789 and 10 more
- S1PR1: ExTRI2, GEREDB (3 up, 1 down); PMID 18713968, 25330112, 38215051, 34623920
- S1PR4 (sphingosine-1-phosphate receptor 4): ExTRI2, GEREDB (2 up, 0 down); PMID 18713968
- SCARB1: ExTRI2, TFactS, GEREDB (2 up, 2 down); PMID 16492665, 17404186, 36354682
- SCN9A: ExTRI2; PMID 32868747
- SELE: ExTRI2; PMID 24560667
- SELENOP: NTNU Curated (5 up, 0 down); PMID 17986386, 18972406, 21185807, 24257750
- SELL: ExTRI2, GEREDB, NTNU Curated, DoRothEA_A (16 up, 1 down); PMID 19136962, 23133314, 18713968, 18978794, 24552152, 36439112, 25330112, 25769609 and 4 more
- SERPINB2: ExTRI2, Pavlidis2021 (5 up, 0 down); PMID 25918228
- SERPINE1 (serpin family E member 1): ExTRI2, GEREDB, NTNU Curated (8 up, 11 down); PMID 11919188, 19563779, 17384280, 25288788, 19608644, 26029993, 16456100
- SESN3: ExTRI2, GEREDB (5 up, 2 down); PMID 20412774, 35947892, 25919885, 25142777, 31905813, 27979659
- SFRP1: TFactS; PMID 19896444
- SFRP2: TFactS; PMID 19896444
- SHBG: ExTRI2 (2 up, 0 down); PMID 32652892
- SIRT1: ExTRI2, NTNU Curated (21 up, 4 down); PMID 21149440, 23430617, 27960536, 29207098, 37266842, 29928873, 31396850, 37865306 and 10 more
- SIX1: ExTRI2; PMID 10557309
- SKP2: ExTRI2; PMID 19339268, 12401804
- SLC16A1: TFactS; PMID 12351634
- SLC2A1: ExTRI2 (2 up, 1 down); PMID 30578080, 36870057, 33218355
- SLC2A4: ExTRI2, NTNU Curated (7 up, 2 down); PMID 12414908, 16670091, 17317207, 20406953, 30502001, 34738906
- SLC37A4: NTNU Curated; PMID 14597389
- SLTM: ExTRI2 (3 up, 2 down); PMID 28343375, 9721857, 16651427, 18022385, 27840956
- SMAD4: TFactS; PMID 12351634
- SMURF1 (SMAD specific E3 ubiquitin protein ligase 1): SIGNOR (4 up, 0 down); PMID 21798082, 15125842
- SNAI2 (snail family transcriptional repressor 2): ExTRI2; PMID 10557309
- SOCS3: ExTRI2; PMID 25431838
- SOD1: ExTRI2 (3 up, 0 down); PMID 33082778, 36320149, 37753733, 34389464, 35752471
- SOD2 (superoxide dismutase 2): ExTRI2, GEREDB (19 up, 4 down); PMID 17408630, 18420577, 16980307, 29355652, 36869180, 33249043, 16709600, 23806789 and 25 more
- SOST: ExTRI2, TFactS; PMID 19896444, 31886284
- SOX2: ExTRI2, NTNU Curated (3 up, 1 down); PMID 21804543, 24116102, 27448972, 31844113
- SOX9: ExTRI2 (2 up, 0 down); PMID 31601652
- SPP1: ExTRI2 (6 up, 1 down); PMID 31096186, 29249185, 30025894
- SRGN: ExTRI2 (2 up, 0 down); PMID 35562411, 36775421
- SST (somatostatin): ExTRI2; PMID 16614392
- STAB1: TFactS; PMID 16100571
- STAT3: ExTRI2 (2 up, 3 down); PMID 37961034, 25510553, 25539728
- STAT5A: ExTRI2; PMID 35941390
- TAF11: TFactS; PMID 18301748
- TANC1 (tetratricopeptide repeat, ankyrin repeat and coiled-coil containing 1): ExTRI2; PMID 22182840
- TCAF1: TFactS; PMID 12351634
- TCF4: ExTRI2, TFactS (2 up, 0 down); PMID 17254969, 37584250
- TCF7: ExTRI2 (7 up, 0 down); PMID 37584250, 23733882, 28973925, 33503413, 23932570
